# Estriol
Organism: Homo sapiens

Receptors in cell-cell communication lists:
ESR1 (Estrogen receptor): listed by MEBOCOST, MetaLinksDB; metabolite nuclear receptor; metabolite activation; metabolite binding; score 978; PMID 27471150
ESR2 (Estrogen receptor beta): listed by MetaLinksDB; metabolite activation; metabolite binding; score 986